Phosphoglycerate kinase (gene PGK, UniProt A1AFB0, HMDBP13091)

Organism: Escherichia coli APEC O1
EC: 2.7.2.3
Domains: PGK (PF00162)

Pathways
Biosynthesis of amino acids (map01230); Biosynthesis of secondary metabolites (map01110); Carbon metabolism (map01200); glycolysis; Glycolysis / Gluconeogenesis (map00010); Microbial metabolism in diverse environments (map01120)

Gene Ontology
Biological process: glycolysis
Cellular component: cytoplasm
Molecular function: ATP binding; phosphoglycerate kinase activity

References
PMID 17293413